Automatic matches of the figure's words to Homo sapiens gene names (unchecked): PDC, IL23R, IL1B, IMPACT

Caption: Working model for how ERα may modulate signaling by TLR-activated DCs. Activated DCs produce pro-inflammatory cytokines (ex. IL-23, IL-1β, IFNα) that promote ongoing inflammation via multiple mechanisms. As demonstrated, the expansion and stabilization of the Th17 subset of T cells via IL-6 and IL-23 and the upregulation of IL23R are all impacted by the presence of ERα. In the absence of ERα, TLR stimulation cannot fully induce IL-6, IL-1β, IL-23 or IL-23R upregulation on spleen cells (or DCs), leading to fewer IL-17-producing cells. Additionally, lupus-prone ERα−/−mice have decreased numbers of plasmacytoid DCs that feed into this pathway via production of IFNα.
Paper: Estrogen receptor alpha modulates toll-like receptor signaling in murine lupus. Melissa A. Cunningham, et al. Clin Immunol. ;144(1):1-12. PMC3737583, F8
Pathway figure: Working model for how ERA may modulate signaling by TLR-activated DCs
